Automatic matches of the figure's words to Homo sapiens gene names (unchecked): DESI1, SLC35G1, ATP8A2, ACHE, CHAT, SH2D3C, SLC5A7, FGFR3, P2RX2

Caption: Classical and novel pathways for ACh synthesis and the turnover of ACh in cholinergic neurons. (A) Classical pathway. The high‐affinity choline transporter (CHT1) located on the presynaptic terminal takes up choline. ChAT synthesizes ACh from choline and acetyl CoA. ACh is released into the extracellular space as a neurotransmitter. Released ACh is degraded into choline and acetate by cholinesterase (ChE) at the synaptic cleft. Choline is recycled by CHT1. (B) Novel pathway. The opening of cation channels coupled with P2X2 receptors located on presynaptic terminals induces the influx of choline. Choline is used as a substrate for ACh synthesis. The turnover of synthesized ACh follows the same scheme as that shown in the classical pathway.
Paper: P2X2 receptors supply extracellular choline as a substrate for acetylcholine synthesis. Takuma Maruyama, et al. FEBS Open Bio. 2022 Jan;12(1):250-257. PMC8727932, F3
Pathway figure: P2X2 receptors supply extracellular choline as a substrate for acetylcholine synthesis
